MNXR200123: reaction in the MetaNetX namespace

Reaction: 21-hydroxy-(4Z,7Z,10Z,13Z,16Z,19Z)-docosahexaenoate + an oxidized flavin + H2O = (4Z,7Z,10Z,13Z,16Z,19Z)-docosahexaenoate + a reduced flavin + O2
Not balanced or not checked.
Compounds:
- 21-hydroxy-(4Z,7Z,10Z,13Z,16Z,19Z)-docosahexaenoate (MNXM35542; chebi:132025), C22H31O3, charge -1, SMILES CC(O)/C=C\C/C=C\C/C=C\C/C=C\C/C=C\C/C=C\CCC(=O)[O-]
- an oxidized flavin (MNXM729100; chebi:60531), C12H8N4O2*, charge -1, SMILES [*]N1C2=CC(C)=C(C)C=C2N=C2C(=O)[N-]C(=O)N=C21
- H2O (WATER; mnx:WATER), H2O, charge 0, SMILES [H]O[H]
- (4Z,7Z,10Z,13Z,16Z,19Z)-docosahexaenoate (MNXM7161; chebi:77016), C22H31O2, charge -1, SMILES CC/C=C\C/C=C\C/C=C\C/C=C\C/C=C\C/C=C\CCC(=O)[O-]
- a reduced flavin (MNXM728238; chebi:62787), C12H11N4O2*, charge 0, SMILES [*]N1C2=CC(C)=C(C)C=C2NC2=C1NC(=O)NC2=O
- O2 (MNXM735438; chebi:15379), O2, charge 0, SMILES O=O
EC numbers: 1.14.14

The same reaction in each source database:
- MetaCyc RXN-23560: (4Z,7Z,10Z,13Z,16Z,19Z)-docosahexaenoate + dioxygen + a reduced [NADPH-hemoprotein reductase] => 21-HDoHE + H2O + an oxidized [NADPH-hemoprotein reductase]
